Urea degradation in Pseudomonas aeruginosa (strain LESB58)

Class: Nitrogen metabolism

Sub-pathway: CO(2) and NH(3) from urea (urease route)
Step 1 of 1: Urease subunit gamma, gene ureA (PLES_52511), UniProt B7V1S8, EC 3.5.1.5
  urea + 2 H2O + H(+) = hydrogencarbonate + 2 NH4(+) [RHEA:20557]
  Location: Cytoplasm
  Evidence for the pathway: by sequence model
Step 1 of 1: Urease subunit beta, gene ureB (PLES_52531), UniProt B7V1T0, EC 3.5.1.5
  urea + 2 H2O + H(+) = hydrogencarbonate + 2 NH4(+) [RHEA:20557]
  Location: Cytoplasm
  Evidence for the pathway: by sequence model
